Pathway figure: Molecular mechanisms of TNBC
Paper: Precision medicine based on tumorigenic signaling pathways for triple-negative breast cancer. Nan Wu, et al. Oncol Lett. 2018 Oct;16(4):4984-4996. PMC6144355, F1
Candidate Homo sapiens genes, from OCR of the figure and alias matching: EGFR, AR, SMAD7, CDH1, PTEN, CTNNB1, AXL, APC, SMAD4, MTOR, ETS2, ETS1, ELK1, MYC
Candidate Mus musculus genes, from OCR of the figure and alias matching: Egfr, ras, Ar, Smad7, Cdh1, Pten, Ctnnb1, Axl, Apc, Smad4, Mtor, Ets2, Ets1, Elk1, Myc

Caption: Molecular mechanisms of TNBC. RTKs promote tumorigenesis through the Ras/mitogen-activated protein kinase and PI3K/Akt/mTOR pathways. The phosphorylation of ERK, the Wnt/β-catenin pathway and the TGF-β/Smad pathway activates EMT, and regulates the migration and invasion of tumor cells. In the AR pathway, AR can bind to chaperone proteins to promote the transcription of target genes in the nucleus. At the genetic level, BRCA1/2 mutations can also promote the development of TNBCs. In the tumor microenvironment, tumor-infiltrating lymphocytes and the immune checkpoint system can allow evasion from recognition by the host immune system. TNBC, triple negative breast cancer; RTK, receptor tyrosine kinase; PI3K, phosphoinositide 3-kinase; mTOR, mechanistic target of rapamycin; ERK, extracellular signal-regulated kinase; TGF, transforming growth factor, EMT, epithelial-mesenchymal transition; AR, androgen receptor; BRCA, breast cancer-associated; PD-(L)1, programmed death (ligand) 1; EGFR, epidermal growth factor receptor; PDGFR, platelet-derived growth factor receptor; VEGFR, vascular endothelial growth factor receptor; FGFR, fibroblast growth factor receptor; IGFR, insulin-like growth factor receptor; LRP, LDL receptor-related protein; Frz, Frizzled; TβR, transforming growth factor β receptor; miRNA, microRNA; GSK3β, glycogen synthase kinase 3β; HSP, heat shock protein; MEK, mitogen-activated protein kinase kinase 1; PIP2, phosphatidylinositol 4,5-bisphosphate; PTEN, phosphatase and tensin homolog; Dvl, Dishevelled; CDKs, cyclin-dependent kinase; HR, homologous recombination; PARP, poly(ADP-ribose) polymerase.
